Pathway figure: Death receptor apoptotic pathway in cancer induced by plant polysaccharides
Paper: Modulation of Apoptosis by Plant Polysaccharides for Exerting Anti-Cancer Effects: A Review. Qing-xia Gan, et al. Front Pharmacol. 2020;11:792. PMC7267062, F2
Automatic matches of the figure's words to Homo sapiens gene names (unchecked): FAS, FADD, BID, BAX

Caption: Death receptor apoptotic pathway in cancer induced by plant polysaccharides. with different colors indicate inhibition/reduction, and with different colors indicate increase/promotion.
